A compound

Properties:
* Formula: C36H38N2O9
* Exact mass: 642.2577
* Mol weight: 642.69

This compound is Cannabisin E.
KEGG compound C17909

Comment:
* Relative configuration

Cross-references:
* PubChem: 163311895
* KNApSAcK: C00000668
